# Cullin 1-RBX1-Skp1
Type: complex
Organism: Homo sapiens
Identifier: SIGNOR-C529
Members: RBX1, SKP1, CUL1

Curated causal relations that act on it:
1. BTRC (F-box/WD repeat-containing protein 1A) up-regulates the activity of Cullin 1-RBX1-Skp1 (complex) by binding.
  Evidence (PMID 10514424; Chlorocebus aethiops, COS cell): Interaction with beta-TrCP is also necessary for ubiquitination of IkappaBbeta upon stimulation of cells, and deletion of the F-box in beta-TrCP abolishes its ability to ubiquitinate IkappaBbeta. Therefore, these results indicate that beta-TrCP plays a critical role in the activation of NF-kappaB by assembling the ubiquitin ligase complex for both phosphorylated IkappaBalpha and IkappaBbeta.β-TrCP recognizes IκBα phosphorylated at Ser-32 and Ser-36 through its WD40 domain, whereas the F-box motif recruits additional proteins including Skp1 and Cullin to form the Skp1-cullin-F-box (SCF) ubiquitin ligase complex
2. FBH1 (F-box DNA helicase 1) up-regulates the activity of Cullin 1-RBX1-Skp1 (complex) by binding.
  Evidence (PMID 25585578; in vitro): The F-box DNA helicase 1 (FBH1) is a 3'-5' DNA helicase with a putative function as a negative regulator of HR. It is the only known DNA helicase to contain an F-box, suggesting that one of its functions is to act as a ubiquitin ligase as part of an SCF (SKP1, CUL1 and F-box) complex. Here we report that the central player in HR, RAD51, is ubiquitylated by the SCF(FBH1) complex. Expression of an ubiquitylation-resistant form of RAD51 in human cells leads to hyperrecombination, as well as several phenotypes indicative of an altered response to DNA replication stress. However, K58/64R RAD51 was ubiquitylated much less efficiently by FBH1 in vitro than was wild-type (WT) RAD51 (Fig. 1d), confirming that the primary sites of modification by FBH1 on RAD51 are K58 and K64.
3. FBXL12 (F-box/LRR-repeat protein 12) up-regulates the activity of Cullin 1-RBX1-Skp1 (complex) by binding.
  Evidence (PMID 26124079; Mus musculus, placenta): We now show that SCFFBXL12 is an authentic E3 for the ALDH3 family of enzymes. We now show that the ubiquitin-dependent degradation of ALDH3 mediated by FBXL12 (F box and leucine-rich repeat protein 12) is essential for execution of the differentiation program of trophoblast stem cells (TSCs). FBXL12 is present only in eutherian mammals, and its expression is largely restricted to the placenta during mouse embryogenesis. FBXL12 was found to interact specifically with members of the ALDH3 family and to mediate their polyubiquitylation. Finally, coimmunoprecipitation analysis revealed that FBXL12 interacted efficiently only with members of the ALDH3 family (ALDH3A1, ALDH3A2, and ALDH3B1), showing little if any association with those of the ALDH1 family (ALDH1A1, ALDH1A2, and ALDH1A3) (Fig. 2H). Collectively, these results suggested that SCFFBXL12 is an authentic E3 specific for ALDH3 family members.
4. FBXL15 (F-box/LRR-repeat protein 15) up-regulates the activity of Cullin 1-RBX1-Skp1 (complex) by binding.
  Evidence (PMID 21572392; Homo sapiens, HEK-293 cell): Here, we report that F-box and LRR domain-containing protein 15 (FBXL15), an F-box protein of the FBXL family, forms an Skp1-Cullin1-F-box protein-Roc1 (SCF)(FBXL15) ubiquitin ligase complex and targets Smurf1 for ubiquitination and proteasomal degradation. FBXL15, through its leucine-rich repeat domain, specifically recognizes the large subdomain within the N-lobe of the Smurf1 HECT domain and promotes the ubiquitination of Smurf1 on K355 and K357 within the WW-HECT linker region. In this way, FBXL15 positively regulates BMP signalling in mammalian cells.
5. FBXL18 (F-box/LRR-repeat protein 18) up-regulates the activity of Cullin 1-RBX1-Skp1 (complex) by binding.
  Evidence (PMID 25654763; Mus musculus, MLE-12 cell): F-box protein Fbxl18 mediates polyubiquitylation and proteasomal degradation of the pro-apoptotic SCF subunit Fbxl7.. Here, we identified that an orphan F-box protein, Fbxl18, targets Fbxl7 for its polyubiquitylation and proteasomal degradation. Lys 109 within Fbxl7 is an essential acceptor site for ubiquitin conjugation by Fbxl18.
6. FBXL2 (F-box/LRR-repeat protein 2) up-regulates the activity of Cullin 1-RBX1-Skp1 (complex) by binding.
  Evidence (PMID 22024926; Homo sapiens, A-549 cell): Here, we show that a relatively new E3 ligase component belonging to the SCF (Skip-Cullin1-F-box protein) E3 ligase family, SCF (FBXL2) , impairs cell proliferation by mediating cyclin D3 polyubiquitination and degradation.
  Evidence (PMID 22323446; Mus musculus, MLE-12 cell): F-box protein FBXL2 targets cyclin D2 for ubiquitination and degradation to inhibit leukemic cell proliferation. Purified SCF complex components were incubated with V5-cyclin D2 and the full complement of ubiquitination reaction components (second lane from left) showing polyubiquitinated cyclin D2.
  Evidence (PMID 26037928; Homo sapiens, A-549 cell): LPS exposure reduces the ubiquitin-mediated proteasomal processing of NALP3 by inducing levels of an E3 ligase component, FBXO3, which targets FBXL2. The latter is an endogenous mediator of NALP3 degradation. FBXL2 recognizes Trp-73 within NALP3 for interaction and targets Lys-689 within NALP3 for ubiquitin ligation and degradation.
7. FBXL3 (F-box/LRR-repeat protein 3) up-regulates the activity of Cullin 1-RBX1-Skp1 (complex) by binding.
  Evidence (PMID 17463251; Homo sapiens, HEK-293 cell): We found that both Cry1 and Cry2 proteins are ubiquitinated and degraded via the SCF(Fbxl3) ubiquitin ligase complex. This regulation by SCF(Fbxl3) is a prerequisite for the efficient and timely reactivation of Clock-Bmal1 and the consequent expression of Per1 and Per2, two regulators of the circadian clock that display tumor suppressor activity. HEK293T cells were transfected with Cry2, Skp1, Cul1, and Roc1 in the absence or presence of either FLAG-tagged Fbxl3 or a FLAG-tagged Fbxl3(ΔF-box) mutant. Fbxl3, but not an inactive Fbxl3(ΔF-box) mutant (4), induced the ubiquitination of Cry2 (Fig. 2D), which supports the notion that the effect of Fbxl3 on Cry2 is direct.
8. FBXL5 (F-box/LRR-repeat protein 5) up-regulates the activity of Cullin 1-RBX1-Skp1 (complex) by binding.
  Evidence (PMID 25249620; Homo sapiens, HEK-293 cell): Here, we report that hSSB1 is the bona fide substrate for an Fbxl5-containing SCF (Skp1-Cul1-F box) E3 ligase. Fbxl5 interacts with and targets hSSB1 for ubiquitination and degradation, which could be prevented by ATM-mediated hSSB1 T117 phosphorylation.
  Evidence (PMID 24157836; in vitro): FBXL5 is located in the nucleus where it interacts with Snail1 promoting its polyubiquitination and affecting Snail1 protein stability and function by impairing DNA binding. Snail1 is ubiquitinated by the SCFFBXL5 complex. Snail1 downregulation by FBXL5 is prevented by Lats2, a protein kinase that phosphorylates Snail1 precluding its nuclear export but not its polyubiquitination. To demonstrate that FBXL5 has a direct activity on Snail1, we carried out polyubiquitination reactions in vitro. For this we purified Snail1 and the SCFFBXL5 complex from Sf9 insect cells infected with different baculoviruses corresponding to Flag-FBXL5, His-Skp1, HA-Cullin1 and Rbx1 (Supplementary Figure S3C).
  Evidence (PMID 19762596; Homo sapiens, HEK-293 cell): We found that a SKP1-CUL1-FBXL5 ubiquitin ligase protein complex associates with and promotes the iron-dependent ubiquitination and degradation of IRP2. The F-box substrate adaptor protein FBXL5 was degraded upon iron and oxygen depletion in a process that required an iron-binding hemerythrin-like domain in its N terminus.
9. FBXL7 (F-box/LRR-repeat protein 7) up-regulates the activity of Cullin 1-RBX1-Skp1 (complex) by binding.
  Evidence (PMID 25778398; Mus musculus, MLE-12 cell): Fbxl7 targets survivin for polyubiquitylation and proteasomal degradation.these data suggest that the Skp1·Cul1·F-box protein complex subunit Fbxl7 modulates mitochondrial function by controlling the cellular abundance of survivin. These results suggest that both Lys-90 and Lys-91 are critical for Fbxl7-mediated polyubiquitylation.
10. FBXO15 (F-box only protein 15) up-regulates the activity of Cullin 1-RBX1-Skp1 (complex) by binding.
  Evidence (PMID 24703837; Homo sapiens, A549-CR cell): Fbxo15 Targets CLS1 Protein for Ubiquitination and Degradation to Disrupt Mitochondrial Function. S. aureus infection induces expression of a kinase, PINK1, that phosphorylates an indispensable protein CLS1, which in turn triggers CLS1 ubiquitination and degradation by the F box protein (SCFFbxo15).
11. FBXO2 (F-box only protein 2) up-regulates the activity of Cullin 1-RBX1-Skp1 (complex) by binding.
  Evidence (PMID 23604317; Homo sapiens, HEK-293 cell): FBXL2 interacts with the pool of p85β that is free of p110 PI(3)K catalytic subunits and targets this pool for ubiquitylation and subsequent proteasomal degradation.This result suggests that FBXL2 localization to cell membranes facilitates substrate binding, which in turn stimulates CUL1 neddylation and activation of ubiquitin ligase activity.
  Evidence (PMID 20854419; Mus musculus, neuron): SCFFbx2-E3-ligase-mediated degradation of BACE1 attenuates Alzheimer's disease amyloidosis and improves synaptic function. We report that the SCF(Fbx2) -E3 ligase is involved in the binding and ubiquitination of BACE1 via its Trp 280 residue of F-box-associated domain. we found that overexpression of Fbx2 in the primary cortical and hippocampal neurons derived from Tg2576 transgenic mice significantly promoted BACE1 degradation and reduced β-amyloid production.
12. FBXO21 (F-box only protein 21) up-regulates the activity of Cullin 1-RBX1-Skp1 (complex) by binding.
  Evidence (PMID 26299618; in vitro): Here we demonstrate that a ubiquitin E3-ligase, FBXO21, targets the multidrug resistance transporter, ABCB1, also known as P-glycoprotein (P-gp), for proteasomal degradation.Purified in vitro translated FLAG-tagged P-gp along with E2 (UbcH5c), E3 ligase FBXO21, Cul1, Skp1, Roc1 purified from Sf-9 insect cells were incubated in vitro.
  Evidence (PMID 26085330; Homo sapiens, HEK-293 cell): SCFFBXO21 ubiquitylates and thereby targets EID1 for degradation.We have now applied this approach to an uncharacterized human F-box protein, FBXO21, which serves as the substrate-recognition subunit of a SKP1-CUL1-F-box protein (SCF)-type E3, thereby identifying EID1 (EP300-interacting inhibitor of differentiation 1) as a candidate substrate.Over-expression of FBXO21 resulted in the down-regulation of EID1, whereas disruption of the FBXO21 gene with the CRISPR/Cas9 system stabilized EID1 and led to its accumulation in both the cytoplasm and nucleus. An in vitro ubiquitylation assay showed that EID1 is a direct substrate of SCF(FBXO)
13. FBXO22 (F-box only protein 22) up-regulates Cullin 1-RBX1-Skp1 (complex) by binding.
  Evidence (PMID 28117675; Homo sapiens, HEK-293 cell): FBXO22 mediates poly-ubiquitination and degradation of CD147. Classically, F-box protein together with Skp1 and Cullin 1 constitute Skp-Cullin-F box ubiquitin E3 ligase (SCFs)
14. FBXO25 (F-box only protein 25) up-regulates the activity of Cullin 1-RBX1-Skp1 (complex) by binding.
  Evidence (PMID 23940030; Homo sapiens, HEK-293 cell): The F-box protein FBXO25 promotes the proteasome-dependent degradation of ELK-1 protein. FBXO25 is one of the 69 known human F-box proteins that serve as specificity factors for a family of ubiquitin ligases composed of SKP1, Rbx1, Cullin1, and F-box protein (SCF1) that are involved in targeting proteins for degradation across the ubiquitin proteasome system. FBXO25 interacted with and mediated the ubiquitination and proteasomal degradation of ELK-1 in HEK293T cells.
15. FBXO27 (F-box only protein 27) up-regulates the activity of Cullin 1-RBX1-Skp1 (complex) by binding.
  Evidence (PMID 28743755; Homo sapiens, HEK-293 cell): Here, we report the characterization of FBXO27, a glycoprotein-specific F-box protein that is part of the SCF (SKP1/CUL1/F-box protein) ubiquitin ligase complex, and demonstrate that SCFFBXO27 ubiquitinates glycoproteins in damaged lysosomes to regulate autophagic machinery recruitment.We found that the lysosomal protein LAMP2, which is ubiquitinated preferentially on lysosomal damage, enhances autophagic machinery recruitment to damaged lysosomes. Thus, we propose that SCFFBXO27 ubiquitinates glycoproteins exposed upon lysosomal damage to induce lysophagy.
16. FBXO3 (F-box only protein 3) up-regulates the activity of Cullin 1-RBX1-Skp1 (complex) by binding.
  Evidence (PMID 25721664; Homo sapiens, HEK-293 cell): F-box protein Fbxo3 targets Smurf1 ubiquitin ligase for ubiquitination and degradation. Here we show that another F-box protein Fbxo3, belonging to the FBXO type protein family, also interacts with and targets Smurf1 for poly-ubiquitination and proteasomal degradation. The SCF complex is composed of F-box protein, Skp1, Cullin1 (Cul1) and ROC1. Fbxo3, whose substrates are few, forms SCF Fbxo3 ubiquitin ligase and regulates the degradations of Fbxl2, p62, HIPK2 and p300 through the ubiquitin-proteasome pathway.
  Evidence (PMID 18809579; Homo sapiens, BOSC-23 cell): O clarify the role of PML in transcription regulation, we purified the PML complex and identified Fbxo3 (Fbx3), Skp1, and Cullin1 as novel components of this complex. Fbx3 formed SCF(Fbx3) ubiquitin ligase and promoted the degradation of HIPK2 and p300 by the ubiquitin-proteasome pathway.
17. FBXO31 (F-box only protein 31) up-regulates the activity of Cullin 1-RBX1-Skp1 (complex) by binding.
  Evidence (PMID 29343641; Homo sapiens, HEK-293T cell): FBXO31 serves as the substrate-recognition component of the SKP/Cullin/F-box protein class of E3 ubiquitin ligases and has been shown to direct degradation of pivotal cell-cycle regulatory proteins including cyclin D1 and the p53 antagonist MDM2.
18. FBXO32 (F-box only protein 32) up-regulates the activity of Cullin 1-RBX1-Skp1 (complex) by binding.
  Evidence (PMID 19319192; Mus musculus, C2C12 cell): We previously showed that the level of MAFbx protein increased in skeletal muscle during aging and/or food deprivation. Immunoprecipitation of the SCFMAFbx complexes from mouse atrophic muscles exhibited ubiquitination activity by using MyoD as substrate. Food deprivation and oxidative stress–induced atrophy increase polyubiquitination by the SCFMAFbx pathway and degradation of MyoD by the proteasome
19. FBXO33 (F-box only protein 33) up-regulates the activity of Cullin 1-RBX1-Skp1 (complex) by binding.
  Evidence (PMID 18354498; Mus musculus, C2C12 cell): Mediation of eIF3-f polyubiquitination by the SCFMAFbx. The association of MAFbx with the essential Skp1, Roc 1 and Cul1 proteins, specific components of an E3 ubiquitin–protein ligase (SCFMAFbx), was previously described. Here, we present evidence that during muscle atrophy MAFbx targets the eukaryotic initiation factor 3 subunit 5 (eIF3-f) for ubiquitination and degradation by the proteasome.
20. FBXO4 (F-box only protein 4) up-regulates Cullin 1-RBX1-Skp1 (complex) by binding.
  Evidence (PMID 29142209; Homo sapiens, HEK-293 cell): Fbxo4-mediated degradation of Fxr1 suppresses tumorigenesis in head and neck squamous cell carcinomaThe Fbxo4 tumour suppressor is a component of an Skp1-Cul1-F-box E3 ligase for which two substrates are known. Here we show purification of SCFFbxo4 complexes results in the identification of fragile X protein family (FMRP, Fxr1 and Fxr2) as binding partners. Biochemical and functional analyses reveal that Fxr1 is a direct substrate of SCFFbxo4.
21. FBXO44 (F-box only protein 44) up-regulates the activity of Cullin 1-RBX1-Skp1 (complex) by binding.
  Evidence (PMID 23086937; in vitro): The F-box protein FBXO44 mediates BRCA1 ubiquitination and degradation. The Skp1-Cul1-F-box-protein44 (SCF(FBXO44)) complex ubiquitinates full-length BRCA1 in vitro.
22. FBXO45 (F-box/SPRY domain-containing protein 1) up-regulates the activity of Cullin 1-RBX1-Skp1 (complex) by binding.
  Evidence (PMID 19581926; Homo sapiens, SK-N-SH cell): The F-box protein FBXO45 promotes the proteasome-dependent degradation of p73.Importantly, SCFFBXO45 ubiquitylates p73 both in vivo and in vitro. Expression of Cul1 dominant negative mutant, but not Cul2, Cul3, Cul4 and Cul5 dominant negative mutants, increased p73 levels (Figure 1c) to an extent similar to that observed in the ts41 cell line at not permissive temperature, suggesting that a Cul1-associated activity is required for p73 protein stability.
23. FBXO6 (F-box only protein 6) up-regulates the activity of Cullin 1-RBX1-Skp1 (complex) by binding.
  Evidence (PMID 27855403; Homo sapiens, HEK-293 cell): Ero1L is a ubiquitination substrate of FBXO6. FBXO6 mediates the degradation of Ero1L through a ubiquitylation-dependent pathway. Overexpression of FBXO6 increased the polyubiquitination and decreased the stability of Ero1L, whereas inhibition of FBXO6 prolonged the half-life of Ero1L. FBXO6 is the substrate recognition component of a Skp1-Cullin1-F-box protein (SCF) ubiquitin E3 ligase complex
  Evidence (PMID 19716789; Homo sapiens, HEK-293 cell): Here, we report that DNA damage not only activates Chk1, but also exposes a degron-like region at the carboxyl terminus of Chk1 to an Fbx6-containing SCF (Skp1-Cul1-F box) E3 ligase, which mediates the ubiquitination and degradation of Chk1 and, in turn, terminates the checkpoint.
24. FBXO7 (F-box only protein 7) up-regulates the activity of Cullin 1-RBX1-Skp1 (complex) by binding.
  Evidence (PMID 30026574; Homo sapiens, MM-1 cell): We have shown that CRBN is also targeted for degradation by SCFFbxo7 ubiquitin ligase.
25. FBXO8 (F-box only protein 8) up-regulates the activity of Cullin 1-RBX1-Skp1 (complex) by binding.
  Evidence (PMID 31024008; Homo sapiens, SW-620 cell): Here, we show that loss of FBX8 accelerates chemical-induced colon tumorigenesis. FBX8 directly targets GSTP1 for ubiquitin-mediated proteasome degradation in CRC.
  Evidence (PMID 18094045; Chlorocebus aethiops, COS-7 cell): Fbx8 Is a Component of the SCF Complex and Mediates Ubiquitination of Arf6. We first examined whether Fbx8 makes a complex with Cul1, through its binding to Skp1. We expressed GST-tagged Fbx8 together with FLAG-tagged Skp1 and Myc-tagged Cul1 in Cos-7 cells and found that Myc-Cul1 is coprecipitated with GST-Fbx8 in the presence of FLAG-Skp1 (Figure 1A).
26. FBXW10 (F-box/WD repeat-containing protein 10) up-regulates the activity of Cullin 1-RBX1-Skp1 (complex) by binding.
  Evidence (PMID 23431138; Homo sapiens, HEK-293 cell): As expected, the SKP1 and CUL1 proteins, subunits of all F-box-containing E3 ligases, were also present in the immune complexes containing FBXO10 and BCL2. To test for FBXO10-induced ubiquitination of BCL2, 293T cells were transduced with retroviral vectors expressing Flag-tagged FBXO10, MYC-tagged BCL2, and HA-tagged ubiquitin, and cells were treated with the proteasome inhibitor PS-341 to enhance the detection of ubiquitinated proteins.Together, these data suggest that FBXO10 is a component of a ubiquitin ligase that can target BCL2 protein for degradation.
27. FBXW11 (F-box/WD repeat-containing protein 11) up-regulates the activity of Cullin 1-RBX1-Skp1 (complex) by binding.
  Evidence (PMID 10321728; Homo sapiens, HEK-293 cell): We identified a human F-box/WD40 repeats protein (HOS), which is homologous to Slimb/h betaTrCP. Being a part of SCF complex with Skp1 and Cullin1, HOS specifically interacted with the phosphorylated IkappaB and beta-catenin, targeting these proteins for proteasome-dependent degradation in vivo.
28. FBXW12 (F-box/WD repeat-containing protein 12) up-regulates the activity of Cullin 1-RBX1-Skp1 (complex) by binding.
  Evidence (PMID 26171402; in vitro): FBXW12 causes depletion of endogenous and plasmid-derived IL-22R in lung epithelia, binds the E3 ligase constituent Skp-1, and facilitates ubiquitination of IL-22R in vitro.
29. FBXW2 (F-box/WD repeat-containing protein 2) up-regulates the activity of Cullin 1-RBX1-Skp1 (complex) by binding.
  Evidence (PMID 31548378; Homo sapiens, HEK-293 cell): Mechanistic studies revealed that MSX2 is a new substrate of SCFFBXW2 E3 ubiquitin ligase. Taken together, our combined results showed that MSX2 is a substrate of the SCFFBXW2 E3 ligase, which ubiquitylates it and targets it for proteasome degradation.
30. FBXW7 (F-box/WD repeat-containing protein 7) up-regulates the activity of Cullin 1-RBX1-Skp1 (complex) by binding.
  Evidence (PMID 17298674; Homo sapiens, HEK-293A cell): Cdk2 (S384) and GSK3 (T380) prime cyclin E for destruction. The hyper-phosphorylated T380/S384 degron has high affinity for monomeric Fbw7α, which engages the remainder of the SCF to initiate cyclin E's ubiquitination by an E2 enzyme
  Evidence (PMID 22388891; Mus musculus, MEF cell): Fbxw7α is a member of the F-box family of proteins, which function as the substrate-targeting subunits of SCF (Skp1/Cul1/F-box protein) ubiquitin ligase complexes. Using differential purifications and mass spectrometry, we identified p100, an inhibitor of NF-κB signalling, as an interactor of Fbxw7α. p100 is constitutively targeted in the nucleus for proteasomal degradation by Fbxw7α
31. FBXW8 (F-box/WD repeat-containing protein 8) up-regulates the activity of Cullin 1-RBX1-Skp1 (complex) by binding.
  Evidence (PMID 17205132; Homo sapiens, HCT-116 cell): FBXW8 associates with CUL1 or CUL7 and forms a complex with SKP1 and RBX1. We next investigated whether in vitro ubiquitination of cyclin D1 through the SCF-like (SCFL) complex FBXW8 (SKP1-CUL7-FBXW8-RBX1/SCFLFBXW8) requires phosphorylation of cyclin D1 at Thr286 (Fig. 3F). Polyubiquitination through SCFLFBXW8 was dramatically reduced by the depletion of ERK2 (lane 2). Furthermore, cyclin D1 polyubiquitination was largely prevented by the alanine-for-Thr286 substitution (T286A, lane 3), suggesting that phosphorylation of cyclin D1 at Thr286 is necessary for ubiquitination by SCFLFBXW8.
32. KLHL20 (Kelch-like protein 20) up-regulates the activity of Cullin 1-RBX1-Skp1 (complex) by binding.
  Evidence (PMID 20389280; Homo sapiens, HEK-293 cell): Here, we identify the BTB-Kelch protein KLHL20 as a negative regulator of DAPK. KLHL20 binds DAPK and Cullin 3 (Cul3) via its Kelch-repeat domain and BTB domain, respectively. The KLHL20-Cul3-ROC1 E3 ligase complex promotes DAPK polyubiquitination, thereby inducing the proteasomal degradation of DAPK.
33. SKP2 (S-phase kinase-associated protein 2) up-regulates the activity of Cullin 1-RBX1-Skp1 (complex) by binding.
  Evidence (PMID 11439327; Homo sapiens, SK-UT-1B cell): We show that SK-UT-1B cells express a novel splice variant of Skp2 that localizes to the cytoplasm and that cyclin D1 ubiquitination takes place in the nucleus. We propose that the translocation of Skp2 into the nucleus is required for the ubiquitination of cyclin D1 and that the absence of the SCF(Skp2) complex in the nucleus of SK-UT-1B cells is the mechanism underlying the ubiquitination defect observed in this cell line.
  Evidence (PMID 10790373; Homo sapiens, HEK-293 cell): Biochemical studies showed that Skp2 interacts specifically with cyclin E and thereby promotes its ubiquitylation and degradation both in vivo and in vitro. These results suggest that specific degradation of cyclin E and p27(Kip1) is mediated by the SCF(Skp2) ubiquitin ligase complex, and that Skp2 may control chromosome replication and centrosome duplication by determining the abundance of cell cycle regulators. Skp2 was associated with Cul1, but not Cul3.
34. SKP2 (S-phase kinase-associated protein 2) up-regulates Cullin 1-RBX1-Skp1 (complex) by binding.
  Evidence (PMID 28948618; Homo sapiens, HEK-293 cell): Skp2 induces ubiquitin-dependent degradation of Cygb. To this end, we performed an in vivo ubiquitination assay in HEK293T cells by transfecting relevant plasmids as indicated. The V5-Skp2DN was generated by deleting the N-terminal residues from 1 to 153 containing the F-box domain, which is involved in recruiting Skp2 to the SCF complex.
35. FBXO9 (F-box only protein 9) down-regulates the activity of Cullin 1-RBX1-Skp1 (complex) by binding.
  Evidence (PMID 23263282; Homo sapiens, HEK-293 cell): Here we report that Tel2 and Tti1 are targeted for degradation within mTORC1 by the SCFFbxo9 ubiquitin ligase to adjust mTOR signalling to growth factor availability. The interaction between Tel2/Tti1 and Fbxo9 identified by mass spectrometry suggests that SCFFbxo9 is probably the ubiquitin ligase that mediates degradation of both proteins.
36. Cullin 1-RBX1-Skp1 (complex: RBX1, SKP1, CUL1) destabilizes Cullin 1-RBX1-Skp1 (complex) by polyubiquitination.
  Evidence (PMID 19762596; Homo sapiens, HEK-293 cell): We found that a SKP1-CUL1-FBXL5 ubiquitin ligase protein complex associates with and promotes the iron-dependent ubiquitination and degradation of IRP2. The F-box substrate adaptor protein FBXL5 was degraded upon iron and oxygen depletion in a process that required an iron-binding hemerythrin-like domain in its N terminus.
37. CUL1 (Cullin-1) is a component of Cullin 1-RBX1-Skp1 (complex); target modified by phosphorylation:Thr286.
  Evidence (PMID 17205132; Homo sapiens, HCT-116 cell): FBXW8 associates with CUL1 or CUL7 and forms a complex with SKP1 and RBX1
38. RBX1 (E3 ubiquitin-protein ligase RBX1) is a component of Cullin 1-RBX1-Skp1 (complex); target modified by phosphorylation:Thr286.
  Evidence (PMID 17205132; Homo sapiens, HCT-116 cell): FBXW8 associates with CUL1 or CUL7 and forms a complex with SKP1 and RBX1
39. SKP1 (S-phase kinase-associated protein 1) is a component of Cullin 1-RBX1-Skp1 (complex); target modified by phosphorylation:Thr286.
  Evidence (PMID 17205132; Homo sapiens, HCT-116 cell): FBXW8 associates with CUL1 or CUL7 and forms a complex with SKP1 and RBX1